Organism: Agrobacterium fabrum (strain C58 / ATCC 33970) (Agrobacterium tumefaciens (strain C58))

Sub-pathway: UMP from uracil
Step 1 of 1: Uracil phosphoribosyltransferase, gene upp (Atu0135), UniProt Q8UJ06, EC 2.4.2.9
  UMP + diphosphate = 5-phospho-alpha-D-ribose 1-diphosphate + uracil [RHEA:13017]
  Cofactors: Mg(2+)
  Regulation: Allosterically activated by GTP.
  Evidence for the pathway: by sequence model

Pathway: UMP biosynthesis via salvage pathway (pyrimidine metabolism) in Agrobacterium fabrum (strain C58 / ATCC 33970) (Agrobacterium tumefaciens (strain C58)).
